kaempferol 7-O-glucoside (cpd25004) in ModelSEED biochemistry

formula C21H19O11, charge -1, mass 448.0; SMILES O=c1c(O)c(-c2ccc(O)cc2)oc2cc(O[C@@H]3O[C@H](CO)[C@@H](O)[C@H](O)[C@H]3O)cc([O-])c12; InChIKey YPWHZCPMOQGCDQ-HMGRVEAOSA-M

Synonyms: kaempferol 7-O-beta-D-glucoside

MetaCyc CPD-8007; ChEBI 169944

Formed in:
- Kaempferol + UDP-GLUCOSE <=> UDP + H+ + kaempferol 7-O-glucoside (rxn24727, EC 2.4.1.237)
- UDP-glucose + Kaempferol <=> UDP + H+ + kaempferol 7-O-glucoside (rxn30949, EC 2.4.1.237)
Consumed in:
- Malonyl-CoA + kaempferol 7-O-glucoside <=> CoA + kaempferol 7-O-(6-O-malonyl-beta-D-glucoside) (rxn56294)